Equation: 2-nitroimidazole + H2O = 1,3-dihydro-2H-imidazol-2-one + nitrite + H(+)
Participants:
- 2-nitroimidazole: CHEBI:67135; formula C3H3N3O2, charge 0; SMILES O=[N+]([O-])c1ncc[nH]1
- H2O [water]: CHEBI:15377; formula H2O, charge 0; SMILES O
- 1,3-dihydro-2H-imidazol-2-one: CHEBI:51022; formula C3H4N2O, charge 0; SMILES O=c1[nH]cc[nH]1
- nitrite: CHEBI:16301; formula NO2, charge -1; SMILES O=N[O-]
- H(+) [hydron]: CHEBI:15378; formula H, charge 1; SMILES [H+]
Reaction SMILES (left to right): O=[N+]([O-])C1=NC=CN1.[H]O[H]>>O=C1NC=CN1.O=N[O-].[H+]
Status: approved, chemically balanced.

Enzymes curated in Swiss-Prot (1 proteins, 1 organisms):
- Mycobacterium sp. (strain JS330): nnhA (F4ZCI3; experimental; PMID:21244596)

Literature: PMID:21244596

Enzyme classification: EC 3.5.99.9, 2-nitroimidazole nitrohydrolase
Cross-references: MetaCyc RXN-13558; KEGG R10133
Rhea entry RHEA:34271.
